Organism: Homo sapiens

Regulation collected from pathway and interaction resources:
1. ATF3 (Cyclic AMP-dependent transcription factor ATF-3) induces transcription of [this gene product] [TRRUST; PMID 19219066]
2. E2F4 (Transcription factor E2F4) represses transcription of [this gene product] [ExTRI, HOCOMOCO, NTNU.Curated, PAZAR, TRRUST, DoRothEA confidence C; PMID 23593430]
3. E2F6 (Transcription factor E2F6) represses transcription of [this gene product] [ExTRI, NTNU.Curated, TRRUST; PMID 23593430]
4. NFKB1 (Nuclear factor NF-kappa-B p105 subunit) induces transcription of [this gene product] [ExTRI, NTNU.Curated; PMID 18727915]
5. NFKB1 complex induces transcription of [this gene product] [ExTRI, NTNU.Curated; PMID 18727915]
6. NFKB1+NFKB2 complex induces transcription of [this gene product] [ExTRI, NTNU.Curated; PMID 18727915]
7. NFKB1+REL complex induces transcription of [this gene product] [ExTRI, NTNU.Curated; PMID 18727915]
8. NFKB1+RELA complex induces transcription of [this gene product] [ExTRI, NTNU.Curated; PMID 18727915]
9. NFKB1+RELB complex induces transcription of [this gene product] [ExTRI, NTNU.Curated; PMID 18727915]
10. NFKB2 complex induces transcription of [this gene product] [ExTRI, NTNU.Curated; PMID 18727915]
11. NFKB2+REL complex induces transcription of [this gene product] [ExTRI, NTNU.Curated; PMID 18727915]
12. NFKB2+RELA complex induces transcription of [this gene product] [ExTRI, NTNU.Curated; PMID 18727915]
13. NFKB2+RELB complex induces transcription of [this gene product] [ExTRI, NTNU.Curated; PMID 18727915]
14. REL complex induces transcription of [this gene product] [ExTRI, NTNU.Curated; PMID 18727915]
15. RELA complex induces transcription of [this gene product] [ExTRI, NTNU.Curated; PMID 18727915]
16. RELA+RELB complex induces transcription of [this gene product] [ExTRI, NTNU.Curated; PMID 18727915]
17. RELB complex induces transcription of [this gene product] [ExTRI, NTNU.Curated; PMID 18727915]
18. REL+RELA complex induces transcription of [this gene product] [ExTRI, NTNU.Curated; PMID 18727915]
19. REL+RELB complex induces transcription of [this gene product] [ExTRI, NTNU.Curated; PMID 18727915]
20. Binding partners, no direction known: ATXN2 [HPRD, SPIKE; PMID 16713569]; CEP76 [HPRD, SPIKE; PMID 16189514, 17145710]; DOK2 [HPRD, SPIKE; PMID 16189514, 16713569]; DPEP1 [HPRD, InnateDB, SPIKE; PMID 16189514, 16713569]; HBP1 [HPRD, SPIKE; PMID 16713569]; PLEKHF1 [HPRD, SPIKE; PMID 16189514, 16713569]; RGR [HPRD, InnateDB, SPIKE; PMID 16189514, 16713569]; ZNF638 [HPRD, SPIKE; PMID 16189514, 16713569]; ZNF670 [HPRD, SPIKE; PMID 16189514, 16713569]

Intercellular roles and location: intracellular

Target: KIFBP
Identifier: Q96EK5
Protein name: KIF-binding protein